Deubiquitination of BES1 by UBP12/UBP13 promotes brassinosteroid signaling and plant growth
Deubiquitination of BES1 by UBP12/UBP13 promotes brassinosteroid signaling and plant growth. Su-Hyun Park, et al. Plant Commun. 2022 Sep 12;3(5):100348. PMC9483116, F7

A working model for the positive regulatory roles of UBP12/UBP13 during BR signaling.BR signaling triggers import of pBES1 (the inactive form) into the nucleus where it becomes dephosphorylated by nuclear-localized PP2A (). Both forms of BES1 are polyubiquitinated by various E3 ligases (SINATs, COP1, etc.), targeting them for degradation by 26S proteasomes. However, polyubiquitinated BES1 and pBES1 can be rescued from destruction by the deubiquitinases UBP12/UBP13, which stabilize and increase cytosolic and nuclear BES1 and pBES1 levels. The active BES1 transcription factor activates downstream genes SAUR-AC1 and ASC5, resulting in cell elongation. Concurrently, BES1 represses the expression of the BR biosynthetic genes CPD and DWF4. Recently, reported that UBP12/UBP13 can directly deubiquitinate the BRI1 protein. Deubiquitination of BRI1 limits vacuole targeting of BRI1 through the multivesicular body (MVB) pathway and degradation. Polyubiquitinated BES1/BZR1 can also be removed by selective autophagy (; ). Consequently, UBP12/UBP13 regulate BR signaling in at least two sites: the top and the bottom of the pathway.
